Jph4 (MGI:MGI:2443113)
GO-CAM causal activity model. Organism: Mus musculus.

Annotated activities:
- Jph4 acts causally upstream of or within regulation of synaptic plasticity [genetic interaction: PMID 17347645]
- Jph4 acts causally upstream of or within regulation of cytokine production [mutant phenotype: PMID 26929330]
- Jph4 acts causally upstream of or within regulation of store-operated calcium entry (occurs in effector T cell) [mutant phenotype: PMID 26929330]
- Jph4 acts causally upstream of or within neuromuscular process controlling balance [genetic interaction: PMID 17347645]
- Jph4 acts causally upstream of or within learning [genetic interaction: PMID 17347645]
Other statements:
- Jph4 (located in dendritic shaft (part of cerebellar cortex)) [direct assay: PMID 17347645]
- Jph4 (located in smooth endoplasmic reticulum (part of cerebellar cortex)) [direct assay: PMID 17347645]